# SAM_alpha regulon

Organism: Brucella melitensis 16M
Source: RegPrecise 3
Regulator type: RNA regulatory element
Size: 1 genes in 1 operons
Method: comparative genomics reconstruction; positions are relative to the first gene's start codon

Regulated operons:
- metY. Element: ACCTGTTCCGTGGTG... at -160 (score 80.5). Genes: metY (BMEI1617): O-succinylhomoserine sulfhydrylase (EC 2.5.1.48) / O-acetylhomoserine sulfhydrylase (EC 2.5.1.49).

Biological process: Methionine biosynthesis
Effector: S-adenosylmethionine
Regulator family: RF00521
Regulog: SAM_alpha - Rhizobiales
